EC 1.6.2.4: NADPH-hemoprotein reductase (BRENDA) (part 12 of 12)

Protein in Cutaneotrichosporon cutaneum: studied in [Laurila 1984]
Specific activity in Cutaneotrichosporon cutaneum: 0.7 µmol/min/mg (under carbon limitation) [Laurila 1984]; 1 µmol/min/mg (under oxygen limitation) [Laurila 1984]
Localisation in Cutaneotrichosporon cutaneum: microsome [Laurila 1984]

Protein in Aspergillus ochraceus: studied in [Jayanthi 1982]
Specific activity in Aspergillus ochraceus: 0.119 µmol/min/mg (105000 x g pellet, microsomes) [Jayanthi 1982]
Localisation in Aspergillus ochraceus: microsome [Jayanthi 1982]
pH optimum in Aspergillus ochraceus: 7.7 [Jayanthi 1982]

Protein in Spodoptera frugiperda: studied in [Lee 1995]
Substrates and products in Spodoptera frugiperda: 2 ferricytochrome c + NADPH -> 2 ferrocytochrome c + NADP+ + H+ [Lee 1995]
Specific activity in Spodoptera frugiperda: 0.0128 µmol/min/mg (endogenous enzyme) [Lee 1995]
Localisation in Spodoptera frugiperda: microsome [Lee 1995]

Protein in Trichoplusia ni: studied in [Lee 1995]
Substrates and products in Trichoplusia ni: 2 ferricytochrome c + NADPH -> 2 ferrocytochrome c + NADP+ + H+ [Lee 1995]
Specific activity in Trichoplusia ni: 0.0173 µmol/min/mg (endogenous enzyme) [Lee 1995]
Localisation in Trichoplusia ni: microsome [Lee 1995]

Protein in Phaseolus vulgaris: L. cv Dobrujanski 7 [Brankova 2007]
Localisation in Phaseolus vulgaris: microsome [Brankova 2007]
Source tissue in Phaseolus vulgaris: leaf (NaCl application results in a significant increase in the activity) [Brankova 2007]
Names used in Phaseolus vulgaris: NADPH:cytochrome P450 reductase [Brankova 2007]

Protein in Priestia megaterium DSM319: studied in [Milhim 2016]
Substrates and products in Priestia megaterium DSM319: NADPH + H+ + ferricytochrome c -> NADP+ + ferrocytochrome c [Milhim 2016]; NADPH + H+ + oxidized CYP106A1 -> NADP+ + reduced CYP106A1 [Milhim 2016]; NADPH + H+ + oxidized CYP21A2 -> NADP+ + reduced CYP21A2 [Milhim 2016]

Natural substrates and products in Lodderomyces elongisporus EH15D: acts as an electron transfer component of the alkane monoxygenase system [Honeck 1982]
Substrates and products in Lodderomyces elongisporus EH15D: 2 ferricytochrome c + NADPH -> 2 ferrocytochrome c + NADP+ + H+ (additional electron acceptor: ferricyanide) [Honeck 1982]; 2 ferricytochrome c + NADPH -> 2 ferrocytochrome c + NADP+ + H+ (additional electron acceptor: 2,6-dichlorophenolindophenol) [Honeck 1982]

Protein in Mus musculus NMRI/Kisslegg: NMRI/Kisslegg strain [Mull 1975, Mull 1977]
Natural substrates and products in Mus musculus NMRI/Kisslegg: component of the microsomal electron transport system [Mull 1975]
Substrates and products in Mus musculus NMRI/Kisslegg: 2 ferricytochrome c + NADPH -> 2 ferrocytochrome c + NADP+ + H+ [Mull 1975, Mull 1977]

Protein in Trametes versicolor IFO 30340: CPR (Q8X1W0) [Ichinose 2002]
Natural substrates and products in Trametes versicolor IFO 30340: 2 ferricytochrome P450 + NADPH -> 2 ferrocytochrome P450 + NADP+ + H+ (involved in activation of cytochrome P450 monooxygenase systems) [Ichinose 2002]
Substrates and products in Trametes versicolor IFO 30340: 2 ferricytochrome c + NADPH -> 2 ferrocytochrome c + NADP+ + H+ [Ichinose 2002]

Protein in Fusarium graminearum PH-1: studied in [Etzerodt 2017]
Substrates and products in Fusarium graminearum PH-1: NADPH + H+ + ferricytochrome c -> NADP+ + ferrocytochrome c [Etzerodt 2017]; NADPH + H+ + oxidized thiazolyl blue tetrazolium bromide -> NADP+ + reduced thiazolyl blue tetrazolium bromide [Etzerodt 2017]

Protein in Saccharomyces cerevisiae JL20: JL20 strain [Venkateswarlu 1998]
Natural substrates and products in Saccharomyces cerevisiae JL20: involved in the sterol biosynthesis pathways [Venkateswarlu 1998]

Protein in Aspergillus fumigatus / Aspergillus nidulans / Aspergillus niger / Aspergillus oryzae / Aspergillus terreus / Botrytis cinerea / Chaetomium globosum / Coccidioides immitis / Debaryomyces hansenii / Eremothecium gossypii / Kluyveromyces lactis / Neurospora crassa / Parastagonospora nodorum / Phytophthora ramorum / Phytophthora sojae / Pyricularia grisea / Rhizopus arrhizus / Sclerotinia sclerotiorum / Ustilago maydis / Yarrowia lipolytica / [Candida] glabrata: studied in [Lah 2008]
Names used in Aspergillus fumigatus / Aspergillus nidulans / Aspergillus niger / Aspergillus oryzae / Aspergillus terreus / Botrytis cinerea / Chaetomium globosum / Coccidioides immitis / Debaryomyces hansenii / Eremothecium gossypii / Kluyveromyces lactis / Neurospora crassa / Parastagonospora nodorum / Phytophthora ramorum / Phytophthora sojae / Pyricularia grisea / Rhizopus arrhizus / Sclerotinia sclerotiorum / Ustilago maydis / Yarrowia lipolytica / [Candida] glabrata: cytochrome P450 reductase [Lah 2008]

Protein in Schizosaccharomyces pombe: ccr1 (P36587) [Lah 2008]
Names used in Schizosaccharomyces pombe: cytochrome P450 reductase [Lah 2008]

Protein in Canis lupus familiaris: studied in [Locuson 2009]
Names used in Canis lupus familiaris: cytochrome P450 reductase [Locuson 2009]

Protein in Starmerella apicola ATCC 96134: CPR (H2ER12) (gene cpr) [Girhard 2013]
Natural substrates and products in Starmerella apicola ATCC 96134: NADPH + H+ + cytochrome c -> NADP+ + reduced cytochrome c [Girhard 2013]

Protein in Trichoderma brevicompactum: studied in [Hussain 2018]
Crystal structure in Trichoderma brevicompactum: modeling of a complex of the FMN domain with cytochrome P450 monooxygenase Tri11. The complex shows significant interface contacts and structural changes on interaction, the hydrogen bonding interactions are observed between Tri11 protein residues R91, R97, K127, P131,K136, Q139, E275, K375, R411, W412, E415, A416, K417, T418, N419, S421, S422, P423, W424, Y425, N426, D427, R428, R429, N436, V437, G438, R440, N441, R445 and CPR FMN domain residues D132, E102, E78, Y70, S82, R83, E202, E208, T96, N169, Y172, T171, G203, A204, T74, Q73, Y125, E127, E173, G128, E129, T131, S177, T76, A77, G75, A123, D100, N133, S72 [Hussain 2018]

Protein in Saccharomyces cerevisiae ATCC 204508: NCP1 (P16603) [Davydov 2019]

References:
[Honeck 1982] Honeck, H.; Schunck, W.H.; Riege, P.; Muller, H.G. The cytochrome P-450 alkane monooxygenase system of the yeast Lodderomyces elongisporus: purification and some properties of the NADPH-cytochrome P-450 reductase (1982), Biochem. Biophys. Res. Commun., 106, 1318-1324.
[Laurila 1984] Laurila, H.; K. ppeli, O.; Fiechter, A. The cytochrome P450-containing monooxygenase of Trichosporon cutaneum: occurrence and properties (1984), Arch. Microbiol., 140, 257-259.
[Jayanthi 1982] Jayanthi, C.R.; Madyastha, P.; Madyastha, K.M. Microsomal 11alpha-hydroxylation of progesterone in Aspergillus ochraceus: Part I: Characterization of the hydroxylase system (1982), Biochem. Biophys. Res. Commun., 106, 1262-1268.
[Mull 1975] Mull, R.H.; Voigt, T.; Flemming, K. Characterization of microsomal electron transport components from control, phenobarbital, and 3-methylcholantrene treated mice: I. Distribution of electron transport components in ammonium sulfate fractions from mouse liver microsomes (1975), Biochem. Biophys. Res. Commun., 64, 1098-1106.
[Mull 1977] Mull, R.H.; Schgaguler, M.; Mönig, H.; Voigt, T.; Flemming, K. Characterization of microsomal electron transport components from control, phenobarbital- and 3-methylcholantrene-treated mice, III. Improved resolution and quantitation of major components in ammonium sulfate fractions from total liver microsomes (1977), Biochim. Biophys. Acta, 462, 671-688.
[Lee 1995] Lee, C.A.; Kadwell, S.H.; Kost, T.A.; Serabjit-Singh, C.J. CYP3A4 expressed by insect cells infected with a recombinant baculovirus containing both CYP3A4 and human NADPH-cytochrome P450 reductase is catalytically similar to human liver microsomal CYP3A4 (1995), Arch. Biochem. Biophys., 319, 157-167.
[Venkateswarlu 1998] Venkateswarlu, K.; Lamb, D.C.; Kelly, D.E.; Manning, N.J.; Kelly, S.L. The N-terminal membrane domain of yeast NADPH-cytochrome P450 (CYP) oxidoreductase is not required for catalytic activity in steril biosynthesis or in reconstitution of CYP activity (1998), J. Biol. Chem., 273, 4492-4496.
[Ichinose 2002] Ichinose, H.; Wariishi, H.; Tanaka, H. Identification and heterologous expression of the cytochrome P450 oxidoreductase from the white-rot basidiomycete Coriolus versicolor (2002), Appl. Microbiol. Biotechnol., 59, 658-664.
[Lah 2008] Lah, L.; Krasevec, N.; Trontelj, P.; Komel, R. High diversity and complex evolution of fungal cytochrome P450 reductase: cytochrome P450 systems (2008), Fungal Genet. Biol., 45, 446-458.
[Brankova 2007] Brankova, L.; Ivanov, S.; Alexieva, V. The induction of microsomal NADPH:cytochrome P450 and NADH:cytochrome b5 reductases by long-term salt treatment of cotton (Gossypium hirsutum L.) and bean (Phaseolus vulgaris L.) plants (2007), Plant Physiol. Biochem., 45, 691-695.
[Locuson 2009] Locuson, C.W.; Ethell, B.T.; Voice, M.; Lee, D.; Feenstra, K.L. Evaluation of Escherichia coli membrane preparations of canine CYP1A1, 2B11, 2C21, 2C41, 2D15, 3A12, and 3A26 with coexpressed canine cytochrome P450 reductase (2009), Drug Metab. Dispos., 37, 457-461.
[Girhard 2013] Girhard, M.; Tieves, F.; Weber, E.; Smit, M.S.; Urlacher, V.B. Cytochrome P450 reductase from Candida apicola: versatile redox partner for bacterial P450s (2013), Appl. Microbiol. Biotechnol., 97, 1625-1635.
[Milhim 2016] Milhim, M.; Gerber, A.; Neunzig, J.; Hannemann, F.; Bernhardt, R. A novel NADPH-dependent flavoprotein reductase from Bacillus megaterium acts as an efficient cytochrome P450 reductase (2016), J. Biotechnol., 231, 83-94 .
[Etzerodt 2017] Etzerodt, T.; Wetterhorn, K.; Dionisio, G.; Rayment, I. Functional characterization of a soluble NADPH-cytochrome P450 reductase from Fusarium graminearum (2017), Protein Expr. Purif., 138, 69-75 .
[Davydov 2019] Davydov, R.M.; Jennings, G.; Hoffman, B.M.; Podust, L.M. Short-lived neutral FMN and FAD semiquinones are transient intermediates in cryo-reduced yeast NADPH-cytochrome P450 reductase (2019), Arch. Biochem. Biophys., 673, 108080 .
[Hussain 2018] Hussain, R.; Ahmed, M.; Khan, T.A.; Akhter, Y. Augmentation of cytochrome P450 monooxygenase catalysis on its interaction with NADPH-cytochrome P450 reductase FMN domain from Trichoderma brevicompactum (2018), Int. J. Biochem. Cell Biol., 103, 74-80 .